Reaction: (9E)-octadecenoate [side 1] = (9E)-octadecenoate [side 2]
Mass and charge balanced. Transport between compartments.
Compounds:
- (9E)-octadecenoate (MNXM1364394; chebi:30825), C18H33O2, charge -1, SMILES CCCCCCCC/C=C/CCCCCCCC(=O)[O-]

The same reaction in each source database:
- BiGG: Elaidic acid [cytosol] = Elaidic acid [extracellular]
- BiGG: Elaidic acid [model boundary] = Elaidic acid [extracellular]
- VMH: elaidate [extracellular] => elaidate [cytosol]
- VMH: elaidate [lysosome] => elaidate [cytosol]

Names: Fatty acid transport via diffusion; Elaidic acid exchange

Source identifiers: BiGG ELAIDt, BiGG EX_elaid_e, VMH ELAIDt, VMH HMR_9773
MetaNetX MNXR192005
